MNXR159196: core oligosaccharide lipid IVa hexadecanoate transferase n C16 0 extracellular membrane

Reaction: hexadecanoate (MNXM108) + lipid IVA (E. coli) (MNXM731760) = Lipid IVa with palmitoyl (MNXM1093296) + H2O (WATER)
Not balanced or not checked.

The same reaction in each source database:
- BiGG LIPAHT3ex (core oligosaccharide lipid IVa hexadecanoate transferase n C16 0 extracellular membrane): H2O H2O + Lipid IVa with palmitoyl C84H156N2O24P2 = H+ + Hexadecanoate (n-C16:0) + 2,3,2'3'-Tetrakis(beta-hydroxymyristoyl)-D-glucosaminyl-1,6-beta-D-glucosamine 1,4'-bisphosphate
